Pathway figure: Carbon Monoxide and Bilirubin
Paper: Carbon Monoxide and Bilirubin. Stefan W. Ryter, et al. Am J Respir Cell Mol Biol. 2007 Feb;36(2):175-182. PMC2176112, Figure 2.
Automatic matches of the figure's words to Homo sapiens gene names (unchecked): MAPK13, MAPK12, MAPK8, MAPK1, MAPK10, MAPK11, MAPK14, MAPK9, MAPK3, PRKG1, SGCB

Caption: Signaling pathways activated by CO and BR. CO exerts pleiotropic cellular effects by modulating intracellular signaling pathways. sGC represents one possible target of CO action. Activation of sGC leads to enhanced synthesis of cGMP and subsequent activation of G-kinase. This pathway has been implicated in vascular and neural effects of CO. CO treatment also modulates major MAPK pathways, including upregulation of p38 MAPK and downregulation of c-Jun N-terminal protein kinase (JNK) or extracellular signal–regulated kinase (ERK) 1/2 pathways. p38 MAPK has been implicated in antiinflammatory, antiapoptotic, and antiproliferative effects of CO by sGC-dependent and sGC-independent pathways, depending on the model system. Recently, the tumor suppressor protein, caveolin-1, and the heat shock factor-1 (hsf1) have been shown to act as intermediates in the antiproliferative and antiinflammatory effects of CO, respectively. Additional potential targets of CO include Ca2+-activated K+ channels (Kca) implicated in vasodilation. The pathways by which BV or BR elicit cytoprotective actions are less well studied. Recent evidence implicates p38 MAPK in the antiproliferative effect of BR.
